ponciretin biosynthesis

Organisms with evidence: Glycine max
Source: PlantCyc 17.0

Identifier: PWY-5118
Pathway class: Flavanone Biosynthesis
Linked pathways: (2S)-naringenin -> flavonoid biosynthesis
Expected taxonomic range: Fabales
References: PMID 9484457, 15678369, 10454900, 10328566, 15961179, 4452353, 11006341, 12610212, 15110688

Summary:
General background: Ponciretin, the 4'-O-methyl derivate of naringenin occurs in plants where its antifungal activity may be involved in the defense against pathogenic attacks. The modification of compounds via O-methylation occurs frequently in nature and is thought to increase their lipophilicity being associated with potentially higher antimicrobial activities. In contrast to the likewise frequent glycosylation that also modifies compounds O-methylation appears to be far more specific in plants [PMID 9484457]. Besides antimicrobial properties, ponciretin has also been reported to possess anti-allergenic capacities [PMID 15678369] and efficiently inhibits growth and activity of the gastritis and peptic ulcer disease causing bacteria Helicobacter pylori in humans [PMID 10454900] [PMID 10328566]. About the pathway: The enzyme has been characterized in vitro to be regiospecific for naringenin to form ponciretin. However, other substrates such as the isoflavones daidzein and genistein as well as quercetin (dihydroflavone) and apigenin (flavone) were also converted to their 4'-O-methyl derivatives with varying but rather high turnover rates. The fact that ponciretin has not been found in soybean indicates that more likely daidzein represents the in vivo substrate in this plant [PMID 15961179]. In contrast to that the enzyme involved in the 4'-O-methylation of daidzein to form formononetin (formononetin biosynthesis) and genistein to produce biochanin-A (isoflavonoid biosynthesis II) does not accept naringenin [PMID 4452353] [PMID 11006341] indicating that the enzymes involved are different. Another 4'-O-methyltransferase purified from Glycyrrhiza echinata involved in the formation of formonoetin is even more specific and does not convert daidzein or flavanone but only 2,7,4'-trihydroxyisoflavanone [PMID 12610212]. Yet another 4'-O-methyltransferase isolated recently from Catharanthus roseus very specifically methylated homoeriodictyol (3'-O-methyl-eriodictyol) in vitro and was discussed with regard to the substrate substitution pattern preferred for the subsequent enzymes involved in the flavonoid biosynthetic route [PMID 15110688]. The 4'-O-methyltransferase forming ponciretin (this pathway) seems to be very similar to the one involved in the biosynthesis of acacetin, the 4'-O-methyl derivate of apigenin (acacetin biosynthesis). However, this enzyme expresses a pronounced specificity towards apigenin and converted naringenin with only half the efficiency compared to apigenin. The current lack of relevant data requires the further investigation of those enzymes to determine their in vivo relationship across different species.

Reaction steps:
1. S-adenosyl-L-methionine + (2S)-naringenin => H+ + ponciretin + S-adenosyl-L-homocysteine (EC 2.1.1.231; RXN-7777)
   enzyme: flavanone 4'-O-methyltransferase [Glycine max], gene not recorded
